Alpha-ketoglutarate-dependent taurine dioxygenase (tauD, PA3935); also called 2-aminoethanesulfonate dioxygenase, Sulfate starvation-induced protein 3, SSI3

Organism: Pseudomonas aeruginosa PAO1
General function: Involved in oxidoreductase activity
Specific function: Catalyzes the conversion of taurine and alpha ketoglutarate to sulfite, aminoacetaldehyde and succinate. Required for the utilization of taurine (2-aminoethanesulfonic acid) as an alternative sulfur source. Pentane-sulfonic acid, 3- (N-morpholino)propanesulfonic acid and 1,3-dioxo-2- isoindolineethanesulfonic acid are also substrates for this enzyme

Metabolites
alpha-Ketoglutarate; Aminoacetaldehyde; Carbon dioxide; Hydrogen ion; Oxoglutaric acid; Oxygen; Succinic acid; Sulfite; Taurine

Gene Ontology
Function: catalytic activity; oxidoreductase activity
Process: metabolic process; oxidation reduction